# 1-(4-Hydroxyphenyl)-1-decene-3,5-dione <=> 1-(3,4-Dihydroxyphenyl)-1-decene-3,5-dione
KEGG reaction R08801

[Equation]
1-(4-Hydroxyphenyl)-1-decene-3,5-dione <=> 1-(3,4-Dihydroxyphenyl)-1-decene-3,5-dione

[Compounds]
* 1-(4-Hydroxyphenyl)-1-decene-3,5-dione (C17744, C16H20O3)
* 1-(3,4-Dihydroxyphenyl)-1-decene-3,5-dione (C17745, C16H20O4)

[Substrate-product pairs]
* 1-(4-Hydroxyphenyl)-1-decene-3,5-dione / 1-(3,4-Dihydroxyphenyl)-1-decene-3,5-dione (RC00046)

[Pathways]
* Stilbenoid, diarylheptanoid and gingerol biosynthesis (map00945)
* Biosynthesis of secondary metabolites (map01110)

[Comment]
* hydroxylase
* incomplete reaction
